Organism: Homo sapiens

Regulation collected from pathway and interaction resources:
[this gene product] ([this gene product]) acts on [this gene product] [BioGRID, Cellinker, HINT, HPRD; PMID 10349865, 10945991, 11133983, 16410359, 24603153, 33278019, 11850456]
PRKCA (Protein kinase C alpha type) activates (majority of sources) or inhibits [this gene product] [CA1, Cui2007, HPRD, NetworKIN, PhosphoPoint, PhosphoSite, SIGNOR, Wang, iPTMnet, phosphoELM; PMID 15305863, 10823959, 17570479]
ADORA1 (Adenosine receptor A1) acts on [this gene product] [Cellinker, HPRD, SPIKE; PMID 11278325, 16713569]
GLS2+SLC17A6 complex acts on [this gene product] [CellChatDB, CellPhoneDB; PMID 14612154, 24155668]
GLS2+SLC17A7 complex acts on [this gene product] [CellChatDB, CellPhoneDB; PMID 14612154, 24155668]
GLS2+SLC17A8 complex acts on [this gene product] [CellChatDB, CellPhoneDB; PMID 14612154, 24155668]
GLS2+SLC1A1 complex acts on [this gene product] [CellChatDB, CellPhoneDB; PMID 14612154, 24155668]
GLS2+SLC1A2 complex acts on [this gene product] [CellChatDB, CellPhoneDB; PMID 14612154, 24155668]
GLS2+SLC1A3 complex acts on [this gene product] [CellChatDB, CellPhoneDB; PMID 14612154, 24155668]
GLS2+SLC1A6 complex acts on [this gene product] [CellChatDB, CellPhoneDB; PMID 14612154, 24155668]
GLS2+SLC1A7 complex acts on [this gene product] [CellChatDB, CellPhoneDB; PMID 14612154, 24155668]
GLS+SLC17A6 complex acts on [this gene product] [CellChatDB, CellPhoneDB; PMID 14612154, 24155668]
GLS+SLC17A7 complex acts on [this gene product] [CellChatDB, CellPhoneDB; PMID 14612154, 24155668]
GLS+SLC17A8 complex acts on [this gene product] [CellChatDB, CellPhoneDB; PMID 14612154, 24155668]
GLS+SLC1A1 complex acts on [this gene product] [CellChatDB, CellPhoneDB; PMID 14612154, 24155668]
GLS+SLC1A2 complex acts on [this gene product] [CellChatDB, CellPhoneDB; PMID 14612154, 24155668]
GLS+SLC1A3 complex acts on [this gene product] [CellChatDB, CellPhoneDB; PMID 14612154, 24155668]
GLS+SLC1A6 complex acts on [this gene product] [CellChatDB, CellPhoneDB; PMID 14612154, 24155668]
GLS+SLC1A7 complex acts on [this gene product] [CellChatDB, CellPhoneDB; PMID 14612154, 24155668]
EFNB2 (Ephrin-B2) acts on [this gene product] [CellTalkDB, Cellinker, EMBRACE, Fantom5, HPRD, Ramilowski2015, connectomeDB2020, iTALK; PMID 15745950]
GRK2 (G protein-coupled receptor kinase 2) acts on [this gene product] [Cellinker, HPRD, PhosphoPoint; PMID 15870073]
Signalling regulators without a cited paper, each activates [this gene product]: CAMK2A, CCN1, PPP3CA [KEGG]
Signalling regulators without a cited paper, each acts on [this gene product]: PRKCB, PRKCD, PRKCE, PRKCG [HPRD, phosphoELM]
Signalling regulators without a cited paper, each inhibits [this gene product]: SPTBN2 [KEGG]; TRPC1 [Wang]
AR (Androgen receptor) regulates transcription of [this gene product] [HTRIdb; PMID 20610535]
FOXP3 (Forkhead box protein P3) regulates transcription of [this gene product] [HTRIdb; PMID 20554955]
NR1I2 (Nuclear receptor subfamily 1 group I member 2) induces transcription of [this gene product] [HTRI, HTRIdb, DoRothEA confidence D; PMID 19129222]
Transcription factors without a cited paper, each induces transcription of [this gene product]: KAT5+RORA [KEGG-MEDICUS]
33032 acts on [this gene product] [Guide2Pharma; PMID 10443583]
Phosphorylation at Thr695 by PRKCA [HPRD, KEA, SIGNOR, phosphoELM; PMID 10823959, 17570479]; PRKCB [HPRD, phosphoELM]; PRKCG [HPRD, phosphoELM]; PRKCD [HPRD, phosphoELM]; PRKCE [HPRD, phosphoELM]
Binding partners, no direction known: DNM1 [CA1, Cui2007, Wang; PMID 12646135]; GAPDH [HPRD, SPIKE; PMID 9886087, 16713569]; HOMER2 [CA1, Cui2007, HPRD, Wang; PMID 9808458]

Intercellular roles and location: adhesion, cell adhesion, cell surface, cell surface ligand, extracellular, intracellular, plasma membrane, plasma membrane transmembrane, receptor, transmembrane

Target: GRM1
Identifier: Q13255
Protein name: Metabotropic glutamate receptor 1